MNXR155557: Diacylglycerol acylhydrolase (18:0/20:5(5Z,8Z,11Z,14Z,17Z))

Reaction: 1,2-Diacyl-sn-glycerol(18:0/20:5(5Z,8Z,11Z,14Z,17Z)) + H2O = 1-monoacylglycerol (18:0) + (5Z,8Z,11Z,14Z,17Z)-eicosapentaenoate
Not balanced or not checked.
Compounds:
- 1,2-Diacyl-sn-glycerol(18:0/20:5(5Z,8Z,11Z,14Z,17Z)) (MNXM1091539; biggM:12dgr180205n3)
- H2O (WATER; mnx:WATER), H2O, charge 0, SMILES [H]O[H]
- 1-monoacylglycerol (18:0) (MNXM147679; biggM:mag180)
- (5Z,8Z,11Z,14Z,17Z)-eicosapentaenoate (MNXM727959; chebi:58562), C20H29O2, charge -1, SMILES CC/C=C\C/C=C\C/C=C\C/C=C\C/C=C\CCCC(=O)[O-]

The same reaction in each source database:
- BiGG DAGAH_STC_EPA_c (Diacylglycerol acylhydrolase (18:0/20:5(5Z,8Z,11Z,14Z,17Z))): H+ + Timnodonic acid C20:5, n-3 + 1-monoacylglycerol (18:0) = H2O H2O + 1,2-Diacyl-sn-glycerol(18:0/20:5(5Z,8Z,11Z,14Z,17Z))
